Organism: Mus musculus

Components:
Ccnd1 (G1/S-specific cyclin-D1, UniProt P25322)
Cdk6 (Cyclin-dependent kinase 6, UniProt Q64261)

Evidence: physical interaction evidence used in manual assertion (ECO:0000353); intact:EBI-1005805

Complex: Cyclin D1-CDK6 complex
Complex Portal accession: CPX-2080

Required for G1 to S phase transition of the mitotic cell cycle. Phosphorylation of Rb proteins by cyclin D:CDK6 complexes leads to their partial inactivation which allows transcription of E2F-controlled genes such as cyclin E1, which activates the downstream Cdk2 kinase. Complex formation enables substrate binding to the kinase, leads to a rearrangement of the catalytic site and exposes Thr-177 of CDK6 for phosphorylation and subsequent activation.

Gene Ontology: cyclin D1-CDK6 complex (GO:0097131); G1/S transition of mitotic cel (GO:0000082)